Thermodynamics of the reactions of glucose-6-phosphate isomerase (EC 5.3.1.9), NIST TECRDB

D-glucose 6-phosphate(aq) = D-fructose 6-phosphate(aq)
  Tewari Y.B.; Steckler D.K.; Goldberg R.N.; J. Biol. Chem.; 263 3664 (1988). Method: calorimetry. Buffer: Tris.
  - ΔH 11.65 kJ/mol, T 298.15 K, pH 8.7
  - ΔH 11.77 kJ/mol, T 298.15 K, pH 8.7
  - ΔH 11.69 kJ/mol, T 298.15 K, pH 8.7
  - ΔH 11.67 kJ/mol, T 298.15 K, pH 8.7
  - ΔH 11.63 kJ/mol, T 298.15 K, pH 8.7
  - ΔH 11.82 kJ/mol, T 304.95 K, pH 8.7
  - ΔH 12.17 kJ/mol, T 310.15 K, pH 8.7
  - ΔH 12.42 kJ/mol, T 316.15 K, pH 8.7
  - K' 0.293, T 298.15 K, pH 8.7, pMg 3, rating A
  - K' 0.299, T 298.15 K, pH 8.7, pMg 3, rating A
  - K' 0.302, T 298.15 K, pH 8.7, pMg 3, rating A
  - K' 0.31, T 304.95 K, pH 8.7, pMg 4, rating A
  - K' 0.329, T 310.15 K, pH 8.7, pMg 4, rating A
  - K' 0.357, T 316.15 K, pH 8.7, pMg 4, rating A
  - K' 0.308, T 298.15 K, pH 8.7, pMg 2.6, rating A
  - K' 0.287, T 298.15 K, pH 8.7, pMg 4, rating A
D-glucose 6-phosphate(aq) = D-fructose 6-phosphate(aq)
  04STO/SCH Method: calorimetriy.
  - T 298.15 K, pH 8, pMg 1, rating A
  - T 303.4 K, pH 8, pMg 1, rating A
  - T 311.5 K, pH 8, pMg 1, rating A
  - T 298.4 K, pH 8, pMg 1, rating A
  - T 293.4 K, pH 8, pMg 1, rating A
  - K' 0.307, T 293.4 K, pH 8, pMg 1, rating A
  - K' 0.395, T 298.4 K, pH 8, pMg 1, rating A
D-glucose 6-phosphate(aq) = D-fructose 6-phosphate(aq)
  Bodansky O.; J. Biol. Chem.; 202 829 (1953). Method: spectrophotometry. Buffer: sodium acetate + diethyl barbiturate.
  - K' 0.67, T 310.15 K, pH 7.4, rating B
D-glucose 6-phosphate(aq) = D-fructose 6-phosphate(aq)
  Sangwan R.S.; Singh R.; Indian J. Biochem. Biophys.; 27 23 (1990). Method: enzymatic assay + spectrophotometry. Buffer: Tris (0.05 mol dm-3) + HCl.
  - K' 0.3, T 303.15 K, pH 8.6, rating C
D-glucose 6-phosphate(aq) = D-fructose 6-phosphate(aq)
  Noltmann E.; Bruns F.H.; Biochem. Z.; 330 514 (1958). Method: spectrophotometry. Buffer: barbital.
  - K' 0.67, T 310.15 K, pH 7.5, rating C
D-glucose 6-phosphate(aq) = D-fructose 6-phosphate(aq)
  Reithel F.J.; Methods Enzymol.; 9 565 (1966). Method: spectrophotometry. Buffer: Tris (0.1 mol dm-3) + acetate.
  - K' 0.32, T 303.15 K, pH 8, rating C
D-glucose 6-phosphate(aq) = D-fructose 6-phosphate(aq)
  Hines M.C.; Wolfe R.G.; Biochemistry; 2 770 (1963). Method: spectrophotometry. Buffer: Tris + acetate.
  - K' 0.32, T 303.15 K, pH 8, I 0.1 M, rating B
D-glucose 6-phosphate(aq) = D-fructose 6-phosphate(aq)
  Slein M.W.; J. Biol. Chem.; 186 753 (1950). Method: spectrophotometry. Buffer: barbital (0.05 mol dm-3).
  - K' 0.45, T 303.15 K, pH 7.4, rating B
D-glucose 6-phosphate(aq) = D-fructose 6-phosphate(aq)
  Ramasarma T.; Giri K.V.; Arch. Biochem. Biophys.; 62 91 (1956). Method: chemical analysis. Buffer: barbital (0.02 mol dm-3).
  - K' 0.67, T 310.15 K, pH 7.65, rating C
D-glucose 6-phosphate(aq) = D-fructose 6-phosphate(aq)
  Staples J.F.; Suarez R.K.; J. Exp. Biol.; 200 1247 (1997). Method: spectrophotometry. Buffer: Imidazole (0.025 mol dm-3) and Tris (0.025 mol dm-3).
  - K' 0.33, T 310.15 K, pH 7, rating A
  - K' 0.3, T 310.15 K, pH 8, rating A
D-glucose 6-phosphate(aq) = D-fructose 6-phosphate(aq)
  Kahana S.E.; Lowry O.H.; Schulz D.W.; Passonneau J.V.; Crawford E.J.; J. Biol. Chem.; 235 2178 (1960). Method: enzymatic assay; fluorimetry. Buffer: Tris (0.05 mol dm-3).
  - K' 0.298, T 303.15 K, pH 8, rating A
  - K' 0.26, T 293.15 K, pH 8, rating A
  - K' 0.327, T 311.15 K, pH 8, rating A
D-glucose 6-phosphate(aq) = D-fructose 6-phosphate(aq)
  Sem D.S.; Cleland W.W.; Biochemistry; 30 4978 (1991). Method: NMR and spectrophotometry. Buffer: Ches (0.10 mol dm-3).
  - K' 0.214, T 278.85 K, pH 8.7, rating B
  - K' 0.264, T 295.15 K, pH 8.7, rating B
D-glucose 6-phosphate(aq) = D-fructose 6-phosphate(aq)
  Takeda Y.; Hizukuri S.; Nikuni Z.; Biochim. Biophys. Acta; 146 568 (1967). Method: spectrophotometry. Buffer: Tris (0.040 mol dm-3) + HCl.
  - K' 0.54, T 310.15 K, pH 7.5, rating C
D-glucose 6-phosphate(aq) = D-fructose 6-phosphate(aq)
  Sangwan R.S.; Singh R.; J. Biosci.; 14 47 (1989). Method: enzymatic assay + spectrophotometry. Buffer: Tris (0.05 mol dm-3) + HCl.
  - K' 0.37, T 303.15 K, pH 8.1, rating C
D-glucose 6-phosphate(aq) = D-fructose 6-phosphate(aq)
  Wurster B.; Schneider F.; Hoppe-Seyler's Z. Physiol. Chem.; 351 961 (1970). Method: enzymatic assay. Buffer: imidazole (0.050 mol dm-3) + HCl.
  - K' 0.28, T 298.15 K, pH 6.4, rating B
D-glucose 6-phosphate(aq) = D-fructose 6-phosphate(aq)
  Dyson J.E.D.; Noltmann E.A.; J. Biol. Chem.; 243 1401 (1968). Method: spectrophotometry. Buffer: Tris (0.050 mol dm-3) + HCl.
  - K' 0.19, T 273.3 K, pH 8.5, I 0.12 M, rating A
  - K' 0.19, T 274.9 K, pH 8.5, I 0.12 M, rating A
  - K' 0.2, T 278.2 K, pH 8.5, I 0.12 M, rating A
  - K' 0.22, T 283.4 K, pH 8.5, I 0.12 M, rating A
  - K' 0.25, T 289.9 K, pH 8.5, I 0.12 M, rating A
  - K' 0.26, T 293.3 K, pH 8.5, I 0.12 M, rating A
  - K' 0.27, T 299 K, pH 8.5, I 0.12 M, rating A
  - K' 0.3, T 303.6 K, pH 8.5, I 0.12 M, rating A
  - K' 0.31, T 303.6 K, pH 8.5, I 0.12 M, rating A
  - K' 0.33, T 308.8 K, pH 8.5, I 0.12 M, rating A
  - K' 0.36, T 313.3 K, pH 8.5, I 0.12 M, rating A
  - K' 0.38, T 317.5 K, pH 8.5, I 0.12 M, rating A
  - K' 0.34, T 313.7 K, pH 8.5, I 0.12 M, rating A
  - K' 0.41, T 322.8 K, pH 8.5, I 0.12 M, rating A
  - K' 0.24, T 288.4 K, pH 8.5, I 0.12 M, rating A
  - K' 0.38, T 318.7 K, pH 8.5, I 0.12 M, rating A
  - K' 0.2, T 279.3 K, pH 8.5, I 0.12 M, rating A
  - K' 0.29, T 298.2 K, pH 8.5, I 0.12 M, rating A
  - K' 0.26, T 294.3 K, pH 8.5, I 0.12 M, rating A
  - K' 0.41, T 322 K, pH 8.5, I 0.12 M, rating A
  - K' 0.22, T 284.7 K, pH 8.5, I 0.12 M, rating A
  - K' 0.33, T 308.2 K, pH 8.5, I 0.12 M, rating A